A human gene variant entry

Variations:
  mutations; OmimVar: 603930

Networks:
  Molybdenum cofactor biosynthesis (nt06025)
  Neuroactive ligand signaling (nt06544)

Diseases:
  Molybdenum cofactor deficiency (H02311)

This variant is GPHN deficiency.
KEGG variant 10243v1, Homo sapiens
Type: Loss of function
Gene: GPHN  gephyrin isoform 2

References:
  Reiss J et al. A GPHN point mutation leading to molybdenum cofactor deficiency. Clin Genet 80:598-9 (2011) PMID:22040219
